Pathway figure: Antiviral strategies aimed at blocking EBOV and SARS-CoV-2 viral cycle
Paper: SARS-CoV-2 Cellular Infection and Therapeutic Opportunities: Lessons Learned from Ebola Virus. Jordana Muñoz-Basagoiti, et al. Membranes (Basel). 2021 Jan;11(1):64. PMC7830673, F2

Caption: Antiviral strategies aimed at blocking EBOV and SARS-CoV-2 viral cycle. (A) Different antivirals tackle viral and host factors involved in EBOV replicative cycle. (B) Antivirals directed against the SARS-CoV-2 endocytic pathway. Several of these antivirals have also been proposed to block EBOV entry through similar mechanisms. (C) Antiviral strategies targeting SARS-CoV-2 cycle in cells undergoing viral fusion at the plasma membrane. nAbs: neutralizing antibodies. Immunological antiviral functions of neutralizing antibodies (NK- or complement-mediated infected cell lysis and macrophage phagocytosis) are highlighted in boxes.
